Pathway: L-arabinose degradation via L-ribulose
Organism: Leuconostoc mesenteroides subsp. mesenteroides (strain ATCC 8293 / DSM 20343 / BCRC 11652 / CCM 1803 / JCM 6124 / NCDO 523 / NBRC 100496 / NCIMB 8023 / NCTC 12954 / NRRL B-1118 / 37Y)

Class: Carbohydrate degradation

Sub-pathway: D-xylulose 5-phosphate from L-arabinose (bacterial route)
Step 1 of 3: L-arabinose isomerase, gene araA (LEUM_0852), UniProt Q03XW2, EC 5.3.1.4
  beta-L-arabinopyranose = L-ribulose [RHEA:14821]
  Cofactors: Mn(2+)
  Function: Catalyzes the conversion of L-arabinose to L-ribulose.
  Evidence for the pathway: by sequence model
